Traf6: innate immunity interactions
Curated in InnateDB. Organism: Mus musculus.

- Traf5, Traf6, Birc2 and Ikbkg physically associate with Cd40 (physical association). anti bait coimmunoprecipitation, B cell, B-lymphoma cell line, PMID 20614026